MGAT5: pathway-derived functional interactions
Reactome functional interaction network. Organism: Homo sapiens.

- MGAT5 is functionally linked, without direction, to [same reaction] FUT8, MGAT4A, MGAT4B, MGAT4C.